GMP biosynthesis in Deinococcus geothermalis (strain DSM 11300 / CIP 105573 / AG-3a)

Class: Purine metabolism

Sub-pathway: GMP from XMP (L-Gln route)
Step 1 of 1: GMP synthase [glutamine-hydrolyzing], gene guaA (Dgeo_0598), UniProt Q1J0T4, EC 6.3.5.2
  XMP + L-glutamine + ATP + H2O = GMP + L-glutamate + AMP + diphosphate + 2 H(+) [RHEA:11680]
  Evidence for the pathway: by sequence model
